Automatic matches of the figure's words to Homo sapiens gene names (unchecked): OPA1, FGF21, ATF4

Caption: Schematic representation of mechanisms by which a reduction of optic atrophy 1 (OPA1) levels in skeletal muscle leads to the activation of the endoplasmic reticulum (ER) stress pathway and induction of fibroblast growth factor 21 (FGF21) gene expression and FGF21 release. Abbreviations: ATF, Activating Transcription Factor 4; MURF, muscle ring finger protein 1; DIO, diet-induced obesity; IR, insulin resistance.
Paper: MITOCHONDRIAL DYNAMICS AND METABOLIC REGULATION IN CARDIAC AND SKELETAL MUSCLE. E. DALE ABEL. Trans Am Clin Climatol Assoc. 2018;129:266-278. PMC6116613, F3
Pathway figure: MITOCHONDRIAL DYNAMICS AND METABOLIC REGULATION IN CARDIAC AND SKELETAL MUSCLE
